# Gasdermin
Organism: Homo sapiens
Source: UniProt family, family

Members (6):
1. GSDMA, GSDMB, GSDMC, GSDMD, GSDME, PJVK